Relations between molecules in a Saccharomyces cerevisiae pathway from KEGG.
The pairs below are inferred automatically from reactions and complexes. Any citations are for those, not for the pair itself.

L-leucine is consumed under control of BAT1.
2-oxoglutaric acid is consumed under control of BAT1 [PMID 9165094, 11264579, 12269802, 16141215].
L-leucine is used to produce 4-methyl-2-oxopentanoic acid, L-glutamic acid.
L-glutamic acid is used to produce 2-oxoglutaric acid, L-3-Amino-isobutyrate.
L-3-Amino-isobutyrate is used to produce (S)-methylmalonaldehydic acid, L-glutamic acid.
(S)-methylmalonaldehydic acid is used to produce 2-oxoglutaric acid, L-3-Amino-isobutyrate, Methylmalonate.
2-oxoglutaric acid is used to produce (S)-methylmalonaldehydic acid, 4-methyl-2-oxopentanoic acid, L-glutamic acid.
Enzyme N6-(dihydrolipoyl)lysine is used to produce Enzyme N6-(lipoyl)lysine.
BAT1 controls production of 4-methyl-2-oxopentanoic acid, L-glutamic acid.
Each of L-leucine, L-3-Amino-isobutyrate reacts with 2-oxoglutaric acid.
L-glutamic acid reacts with (S)-methylmalonaldehydic acid.
2-oxoglutaric acid reacts with L-3-Amino-isobutyrate.

Genes (1): BAT1
Small molecules (9): (S)-methylmalonaldehydic acid; 2-oxoglutaric acid; 4-methyl-2-oxopentanoic acid; Enzyme N6-(dihydrolipoyl)lysine; Enzyme N6-(lipoyl)lysine; L-3-Amino-isobutyrate; L-glutamic acid; L-leucine; Methylmalonate

Pathway: Valine, leucine and isoleucine degradation
Linked maps: Citrate cycle (TCA cycle); Propanoate metabolism; Pyrimidine metabolism; Valine, leucine and isoleucine biosynthesis